Organism: Burkholderia lata (strain ATCC 17760 / DSM 23089 / LMG 22485 / NCIMB 9086 / R18194 / 383)

Sub-pathway: UDP from UMP (UMPK route)
Step 1 of 1: Uridylate kinase, gene pyrH (Bcep18194_A5327), UniProt Q39F45, EC 2.7.4.22
  UMP + ATP = UDP + ADP [RHEA:24400]
  Regulation: Inhibited by UTP.
  Location: Cytoplasm
  Evidence for the pathway: by sequence model

Sub-pathway: CTP from UDP
Step 2 of 2: CTP synthase, gene pyrG (Bcep18194_A5415), UniProt Q39EV7, EC 6.3.4.2
  UTP + L-glutamine + ATP + H2O = CTP + L-glutamate + ADP + phosphate + 2 H(+) [RHEA:26426]
  L-glutamine + H2O = L-glutamate + NH4(+) [RHEA:15889]
  UTP + NH4(+) + ATP = CTP + ADP + phosphate + 2 H(+) [RHEA:16597]
  Regulation: Allosterically activated by GTP, when glutamine is the substrate; GTP has no effect on the reaction when ammonia is the substrate. The allosteric effector GTP functions by stabilizing the protein conformation that binds the tetrahedral intermediate(s) formed during glutamine hydrolysis. Inhibited by the product CTP, via allosteric rather than competitive inhibition.
  Evidence for the pathway: by sequence model

Pathway: CTP biosynthesis via de novo pathway (pyrimidine metabolism) in Burkholderia lata (strain ATCC 17760 / DSM 23089 / LMG 22485 / NCIMB 9086 / R18194 / 383).
